# Phloem, leaf

Organism: Oryza sativa
Source: GreenCells
Tissue: leaf

Markers from single-cell data (lncRNA) (20):
- XLOC_000843
- XLOC_000098
- XLOC_001613
- XLOC_002350
- LOC_Os12r26473
- LOC_Os04r24515
- OSAT_LNC000991
- OSAT_LNC001491
- XLOC_000995
- OSAT_LNC000625
- XLOC_000817
- XLOC_000710
- OSAT_LNC001271
- OSAT_LNC001135
- XLOC_002323
- XLOC_000875
- LOC_Os11r13132
- OSAT_LNC000579
- OSAT_LNC001862
- XLOC_000829
